Usp7 (MGI:MGI:2182061)
Organism: Mus musculus
Type: Gene Ontology causal activity model

Annotated activities:
- Usp7 has cysteine-type deubiquitinase activity [PMID 26280536]
- Usp7 acts causally upstream of or within monoubiquitinated protein deubiquitination [PMID 26280536]
- Usp7 has protein binding [PMID 25634095]
Other statements:
- Usp7 (located in XY body (part of spermatocyte)) [PMID 25634095]
- Usp7 (located in cytoplasm (part of Purkinje cell)) [PMID 12093161]
- Usp7 (located in nucleus (part of Purkinje cell)) [PMID 12093161]